TNF-related apoptosis-inducing ligand (TRAIL)-induced signaling pathways
Emerging Therapies for Acute Myelogenus Leukemia Patients Targeting Apoptosis and Mitochondrial Metabolism. Germana Castelli, et al. Cancers (Basel). 2019 Feb;11(2):260. PMC6406361, F1

TNF-related apoptosis-inducing ligand (TRAIL)-induced signaling pathways. The interaction between TRAIL and its membrane receptors TRAIL-R1 and TRAIL-R2 may activate three different signaling pathways: non-death, leading to nuclear facotr κ-light-chain-enhancer of activated B cells (NFκB) activation; death leading either to apoptosis or to necroptosis. In the absence of inhibitory signals, the apoptotic signaling pathway is activated and triggers apoptosis. In the apoptotic signaling pathway, binding of TRAIL to its membrane receptors TRAIL-R1 or TRAIL-R2 induces the recruitment of FADD (fas-associated protein with death domain) and Caspase-8 at the level of the cytoplasmic tail of these receptors, forming DISC (death-inducing signaling complex) or Complex 1. In this complex pro-Caspase-8 is activated to Caspase-8, determining the release of active Caspase-8 in the cytosol initiating the induction of the Caspase apoptotic cascade. In some cells, the mitochondrial amplification loop is required to induce the activation of Caspase-3, through activation of Bid, mitochondrial activation with release of the apoptosome, containing activated Caspase-9, required for Capsase-3 activation. In some cells, TRAIL stimulation may result in the activation of the NF-kB signaling pathway, with production of inflammatory cytokines. NF-kB activation via TRAIL-R activation is promoted through the formation a FADDosome complex, containing FADD, Caspase-8 and RIPK1 (receptor-interacting serine/threonine protein kinase 1); the ubiquitin linkages created by the c-IAPs assembled to the FADDosome lead to the recruitment of linear ubiquitin chains; modified RIPK1 then induces the recruitment of two protein complexes, the TAB/TAK (TGFβ-activated binding/TGFβ-activated kinase) complex and the IKK (I Kappa B kinase) complexes, with subsequent NF-kB activation and induction of inflammatory cytokines production. Under conditions where Caspase-8 activity is inhibited, the dissociated DISC complex can interact with RIPK1 and RIPK3 to form a molecular complex, which determines RIPK3 and MLKL (mixed lineage kinase domain-like) activation and then necroptosis.

Automatic matches of the figure's words to Homo sapiens gene names (unchecked): FADD, BID, CASP9, TRAF2, CASP3, RIPK1, RIPK3, MLKL, TAB1, TAB2, TAB3
